KRR1: innate immunity interactions
Curated in InnateDB. Organism: Homo sapiens.

- BMI1 physically associates with KRR1 (physical association). coimmunoprecipitation, epithelial cell, prostate gland, PMID 24457600
- RNF2 (RING1B) physically associates with KRR1 (physical association). anti bait coimmunoprecipitation, epithelial cell, prostate gland, PMID 24457600
- SUZ12 physically associates with KRR1 (physical association). anti bait coimmunoprecipitation, epithelial cell, prostate gland, PMID 24457600